2 reactions in ModelSEED biochemistry, ordered through shared intermediates.

1. (E,E)-Piperoyl-CoA:piperidine N-piperoyltransferase (rxn02805): Piperidine + (E,E)-Piperoyl-CoA <=> CoA + H+ + Piperine. EC 2.3.1.145
2. unnamed reaction (rxn46883): Piperidine + (E,E)-Piperoyl-CoA => CoA + H+. EC 2.3.1.145

The MetaCyc pathway above is piperine biosynthesis.
Classes: Pyrrolidine, Piperidine and Pyridine Alkaloid Biosynthesis; Alkaloid Biosynthesis; Nitrogen-Containing Secondary Compound Biosynthesis; Secondary Metabolite Biosynthesis